Methionine-synthase-cob-II-alamins (cpd27507) in ModelSEED biochemistry

formula C68H96CoN16O15PR2, charge 1; SMILES *[NH2+][C@@H](Cc1c[nH]c[n+]1[Co-3]123[N]4C5=C(C)C6=[N+]1C(=CC1=[N+]2C(=C(C)C2=[N+]3[C@@](C)([C@H]4[C@H](CC(N)=O)[C@@]5(C)CCC(=O)NC[C@@H](C)OP(=O)([O-])O[C@H]3[C@@H](O)[C@@H](n4cnc5cc(C)c(C)cc54)O[C@@H]3CO)[C@@](C)(CC(N)=O)[C@@H]2CCC(N)=O)[C@@](C)(CC(N)=O)[C@@H]1CCC(N)=O)C(C)(C)[C@@H]6CCC(N)=O)C(*)=O

MetaCyc Methionine-synthase-cob-II-alamins

Formed in:
- NADP + 2 S-Adenosyl-homocysteine + H+ + 2 METHIONINE-SYNTHASE-METHYLCOBALAMIN <=> NADPH + 2 S-Adenosyl-L-methionine + 2 Methionine-synthase-cob-II-alamins (rxn17411, EC 1.16.1.8)
- NADPH + S-Adenosyl-L-methionine <=> NADP + S-Adenosyl-homocysteine + METHIONINE-SYNTHASE-METHYLCOBALAMIN + Methionine-synthase-cob-II-alamins (rxn27501, EC 1.16.1.8)
- Protein-Histidines + CPD-20918 <=> H+ + 2 RH + Methionine-synthase-cob-II-alamins (rxn41469)